Pathway figure: Schematic/pathway representation of the FOXO‐p53 interplay in cellular senescence
Paper: Regulation of cellular senescence via the FOXO4‐p53 axis. Benjamin Bourgeois, et al. FEBS Lett. 2018 Jun;592(12):2083-2097. PMC6033032, Figure 2
Candidate Homo sapiens genes, from OCR of the figure and alias matching: ATM, FOXO1, FOXO3, F3, FOXO4

Caption: Schematic/pathway representation of the FOXO‐p53 interplay in cellular senescence. Ras‐mediated activation the PI3K/Akt signalling pathway leads to phosphorylation and inactivation of FOXO1/3 and therefore a decrease in expression level of the ROS detoxifying enzymes MnSOD and catalase. Increased ROS level affects two pathway (i) activation of the Ras/Raf signalling cascade (ii) DNA‐damage dependent activation of the ATM pathway. Upon oncogenic stress the Ras‐Raf pathway is also activated leading to MEK/ERK‐mediated activation of (i) JNK kinase which in turn phosphorylates and activates Foxo4 (ii) PRAK kinase which in turns phosphorylates and activates p53. p53 can also be activated via the ATM/Cdk2‐mediated DNA‐damage response. Activated p53 and FOXO4 can interact and upregulate the transcription of the senescence master regulator p21.
